Eif4ebp1 (MGI:MGI:103267)
Organism: Mus musculus
Type: Gene Ontology causal activity model

Annotated activities:
- Eif4ebp1 has eukaryotic initiation factor 4E binding; input Dnaja1 [physical interaction: PMID 16142217]
- Eif4ebp1 acts causally upstream of or within negative regulation of translational initiation [direct assay: PMID 16142217]
- Eif4ebp1 acts causally upstream of or within regulation of translational initiation [author statement supported by traceable reference: PMID 7629182]
- Eif4ebp1 acts causally upstream of or within insulin receptor signaling pathway [direct assay: PMID 7629182]
- Eif4ebp1 acts causally upstream of or within cellular response to dexamethasone stimulus [direct assay: PMID 17556672]
- Eif4ebp1 has protein binding; input Eif4e [physical interaction: PMID 7629182]
- Eif4ebp1 has translation repressor activity [author statement supported by traceable reference: PMID 7629182]
Other statements:
- Eif4ebp1 (located in cytoplasm) [curator inference: PMID 16142217]